Automatic matches of the figure's words to Homo sapiens gene names (unchecked): NGF, GDNF, BDNF

Caption: A hypothetical scheme of the Hippo signaling pathway affected by LiESWT. BDNF: Brain-derived neurotrophic factor; GDNF: Glial cell-derived neurotrophic factor; LiESWT: Low-intensity extracorporeal shock wave therapy; NGF: Nerve growth factor; p: Phosphorylation; PNFs: Perineurial fibroblasts; SCs: Schwann cells; TAZ: Transcriptional co-activator with a PDZ-binding domain; YAP: Yes-associated protein.
Paper: Low-intensity extracorporeal shock wave therapy promotes recovery of sciatic nerve injury and the role of mechanical sensitive YAP/TAZ signaling pathway for nerve regeneration. Hui-Xi Li, et al. Chin Med J (Engl). 2021 Nov 20;134(22):2710-2720. PMC8631414, F5
Pathway figure: Low-intensity extracorporeal shock wave therapy promotes recovery of sciatic nerve injury and the role of mechanical sensitive YAP/TAZ signaling pathway for nerve regeneration
